Pathway figure: BST Stimulation Induces Atrophy and Changes in Aerobic Energy Metabolism in Rat Skeletal Muscles—The Biphasic Action of Endogenous Glucocorticoids
Paper: BST Stimulation Induces Atrophy and Changes in Aerobic Energy Metabolism in Rat Skeletal Muscles—The Biphasic Action of Endogenous Glucocorticoids. Mateusz Jakub Karnia, et al. Int J Mol Sci. 2020 Apr;21(8):2787. PMC7216182, F6a
Text mining of the figure suggests these Homo sapiens genes: CDIPT, AR, TP63, IS1, HPSE, DECR1, CORT, SOD1, SOD2, SOD3, CAT, CRAT, GLYAT, FOXO1, FOXO3, FOXO4, FOXO6, GPX1, GPX2, GPX3, GPX4, GPX5, GPX6, GPX7, GPX8, EPHB2, MAPK1, MAPK3, HSD11B2, ANTXR2, HSD11B1

Caption: The potential mechanism of biphasic action of CORT-related changes in both (A) and only SOL (B) muscles during the CSR. (A) The BST stimulation mimics the CSR condition and activates the hypothalamus–pituitary–adrenocortical (HPA) axis, which results in CORT secretion. Increased circulating CORT level triggers signaling cascades, including the action of GR (thereby arising in HSD11B1 and fibronectin type III domain-containing protein 5 (FNDC5)/irisin expression), and MR (which might activate NADPH oxidase, causing the ROS generation). Furthermore, GR induces skeletal muscle atrophy in a direct (through FOXOs), and indirect (through HSD11B1-dependent atrogin-1/MURF) mechanism. Additionally, the oxidative damage of macromolecules (decreased level of SH groups, increased lipids peroxidation) occurs with simultaneous activation of enzymatic defense mechanisms (increased activity of SOD, CAT, and GPx). (B) In contrast to the adverse changes triggered by the CSR, the level of IGF-1 increased in red muscle and possibly induced the mitochondrial biogenesis through the IGF/PI3K/AKT pathway. Additionally, we observed increased irisin flux, and that protein traditionally is supposed to be a PGC-1α-dependent myokine; however, GR is also a positive regulator of FNDC5 gene expression. We suggest that irisin acts not only in an endocrine but also in an autocrine manner. Hence, irisin also promotes mitochondrial biogenesis in (red) skeletal muscle (manifested, i.e., by increased CS activity) and could be a part of the protective mechanism in red muscle.
